Ubiquitin-dependent degradation of Cyclin D1
Signed pathway graph from Reactome. Organism: Homo sapiens.

ATP activates or gives rise to (+) ADP; phospho(T286)-Cyclin D1:Cdk4
Cyclin D1:Cdk4 activates or gives rise to (+) ADP; phospho(T286)-Cyclin D1:Cdk4
phospho(T286)-Cyclin D1:Cdk4 activates or gives rise to (+) phospho(T286)-Cyclin D1:Cdk4
CCND1 activates or gives rise to (+) CCND1
UniProt:P62988 RPS27A subunit 1 76 1-76 is released or formed from 26S Proteasome, multi-ubiquitinated phospho-(T286) Cyclin D1
UniProt:P62988 RPS27A subunit 1 76 subunit 1 76 1-76 is released or formed from multi-ubiquitinated phospho-(T286) Cyclin D1
multi-ubiquitinated phospho-(T286) Cyclin D1 is a complex of CCND1,  1-76, UniProt:P62988 RPS27A subunit 1 76 subunit 1 76 1-76, UniProt:P62988 RPS27A subunit 1 76 1-76
 1-76 is released or formed from multi-ubiquitinated phospho-(T286) Cyclin D1

Genes (2): CCND1, RPS27A